Organism: Homo sapiens
Source: CORUM
Cell line: HEK 293T cells
Purification: anti tag coimmunoprecipitation
Reference: PMID 17210684

Subunits (2):
- AXIN1 (axin 1): Axin-1
- DAXX (death domain associated protein): Death domain-associated protein 6

Complex: DAXX-AXIN complex
The Daxx-Axin complex formation is enhanced by UV-irradiation.
Functions: protein binding; apoptotic process; response to radiation; kinase activator activity; regulation of DNA-binding transcription factor activity
